Schematic colesterol biosynthetic pathway
Diet and Age Interactions with Regards to Cholesterol Regulation and Brain Pathogenesis. Romina M. Uranga, et al. Curr Gerontol Geriatr Res. 2010;2010:219683. PMC2852598, F1

Schematic colesterol biosynthetic pathway. Statins lower cholesterol synthesis by inhibiting 3-hydroxy-3-methylglutaryl coenzyme A (HMG-CoA) reductase.
